D2 receptor-Nsf-GluR2 complex
Rattus norvegicus, CORUM

The results indicate that D2 receptor interacts with GluR2 indirectly through NSF.

Functions: intracellular protein transport; protein targeting; protein transport; cation transmembrane transporter activity; cation transport; ion channel activity; dopamine receptor signaling pathway; synaptic transmission
Cell line: brain
Purification: anti bait coimmunoprecipitation; pull down
Reference: PMID 15858065

Subunits (3):
- Drd2 (dopamine receptor D2): D
- Gria2 (glutamate ionotropic receptor AMPA type subunit 2): Glutamate receptor 2
- Nsf (N-ethylmaleimide sensitive factor, vesicle fusing ATPase): Vesicle-fusing ATPase
